GDP-mannose biosynthesis

Organism: Mus musculus
Source: MouseCyc (gene list; steps from MetaCyc)

Reaction steps:
1. α-D-glucose 6-phosphate <=> β-D-fructofuranose 6-phosphate (EC 5.3.1.9; PGLUCISOM-RXN)
2. β-D-fructofuranose 6-phosphate <=> D-mannopyranose 6-phosphate (EC 5.3.1.8; MANNPISOM-RXN)
3. D-mannopyranose 6-phosphate => α-D-mannose 1-phosphate (EC 5.4.2.8; PHOSMANMUT-RXN)
4. H+ + α-D-mannose 1-phosphate + GTP => GDP-α-D-mannose + diphosphate (EC 2.7.7.13; 2.7.7.13-RXN)

Genes (6): Gpi1, Mpi, Pmm1, Pmm2, Gmppb, Gmppa

Identifier: PWY-5659
Pathway class: GDP-sugar Biosynthesis
Part of: colanic acid building blocks biosynthesis; superpathway of GDP-mannose-derived O-antigen building blocks biosynthesis
Linked pathways: GDP-α-D-mannose -> GDP-L-fucose biosynthesis I (from GDP-D-mannose)
Expected taxonomic range: Archaea; Eukaryota; Bacteria
References: PMID 11447107, 9195935, 3288631, 3053713, 10844699

Summary (from the reference record of this pathway):
GDP-α-D-mannose is a key substrate in glycoprotein formation. In eukaryotes, D-mannose is a key monosaccharide for the glycosylation of proteins and lipids.

Mannose-containing glycoconjugates, such as protein N- and C-glycans, some O-glycans, glycosylphosphatidylinositol (GPI) protein membrane anchors, and some glycolipids, have a variety of important functions. These functions include the promotion of correct folding, solubility, stability and intracellular sorting of proteins, promoting the enzymatic, hormonal or receptor activity of many proteins, and the formation of cell surface glycocalyces, extracellular matrices and protective cell walls. In addition, glycoproteins are known to play major roles in cell-cell interactions (see protein N-glycosylation (eukaryotic, high mannose)) [PMID 11447107].

GDP-α-D-mannose is the critical metabolite of the mannose activation pathway for glycoconjugate synthesis in eukaryotes, as it is utilized directly or indirectly as a mannose donor for all mannosylation reactions.

In addition, GDP-α-D-mannose is a precursor for the biosynthesis of several important compounds, including GDP-L-fucose (see GDP-L-fucose biosynthesis I (from GDP-D-mannose)) L-ascorbate (see L-ascorbate biosynthesis I (L-galactose pathway)), 2-O-α-mannosyl-D-glycerate (see mannosylglycerate biosynthesis I) and GDP-α-D-rhamnose (see GDP-D-rhamnose biosynthesis).

The crucial role of GDP-α-D-mannose is supported by the finding that deletion of certain genes in this pathway are lethal in Saccharomyces cerevisiae and Candida albicans [PMID 9195935, 10844699, 3288631, 3053713].
